3-[(2E,4E)-4,6-dimethyl-2,4-octadienoyl]-4-hydroxy-5-(4-hydroxyphenyl)-2(1H)-pyridinone (cpd32009) in ModelSEED biochemistry

formula C21H22NO4, charge -1, mass 352.409; SMILES CCC(C)/C=C(C)/C=C/C(=O)c1c(O)[n-]cc(-c2ccc(O)cc2)c1=O; InChIKey KOKXUTRFUOHHQU-QDPFKYGGSA-M

Synonyms: pretenellin B

MetaCyc CPD-17123

Formed in:
- O2 + NADH-P-OR-NOP + pretenellin A <=> 2 H2O + NAD-P-OR-NOP + 3-[(2E,4E)-4,6-dimethyl-2,4-octadienoyl]-4-hydroxy-5-(4-hydroxyphenyl)-2(1H)-pyridinone (rxn44395)
- O2 + Reduced flavin + pretenellin A <=> 2 H2O + 2 H+ + Flavin + 3-[(2E,4E)-4,6-dimethyl-2,4-octadienoyl]-4-hydroxy-5-(4-hydroxyphenyl)-2(1H)-pyridinone (rxn59574)
Consumed in:
- O2 + Reduced flavin + 3-[(2E,4E)-4,6-dimethyl-2,4-octadienoyl]-4-hydroxy-5-(4-hydroxyphenyl)-2(1H)-pyridinone <=> H2O + H+ + Flavin + 3-[(2E,4E)-4,6-dimethylocta-2,4-dienoyl]-1,4-dihydroxy-5-(4-hydroxyphenyl)pyridin-2(1H)-one (rxn45680)